Relations of Homo sapiens TTBK2 in Comparative Toxicogenomics Database, through Pathway Commons
This database curates links between chemicals and genes. Its gene-to-gene pairs are inferred by rule, often only because both genes are linked to the same chemical, so the cited papers may not show a direct effect.

TTBK2 has its expression controlled by ESR1 [PMID 20884965]; NOG [PMID 27188386].
TTBK2 is affected by 5-aza-2'-deoxycytidine [PMID 17145863]; CGP 52608 [PMID 28238834]; FR900359 [PMID 37730182]; N(alpha)-methyl-L-tryptophan [PMID 31054353]; acrolein [PMID 32699268]; aflatoxin B1 [PMID 30157460]; alpha-pinene [PMID 32699268]; amiodarone [PMID 19774075]; avobenzone [PMID 31016361]; benzo[a]pyrene [PMID 27901495]; benzo[e]pyrene [PMID 30157460]; cobalt dichloride [PMID 19320972]; copper(II) sulfate [PMID 19549813]; dorsomorphin [PMID 27188386]; ethyl methanesulfonate [PMID 23649840]; genistein [PMID 20884965]; methapyrilene [PMID 30157460]; methyl methanesulfonate [PMID 23649840]; methylmercury chloride [PMID 28001369]; ozone [PMID 32699268]; sodium arsenite [PMID 34032870]; sunitinib [PMID 31533062]; trichostatin A [PMID 26272509, 27188386]; urethane [PMID 28818685]; valproic acid [PMID 26272509, 27188386, 29427782].
TTBK2 is affected by volatile organic compound [PMID 32699268]; vorinostat [PMID 27188386].
TTBK2 is in a complex with RORA.